Benzaldehydes
organism not stated, Comparative Toxicogenomics Database, MeSH D001547

Benzaldehydes results in decreased activity of protein:
- ALDH1A1 (PMID 22079344)
